A lipid-related gene of Rattus norvegicus (LIPID MAPS Proteome Database).

Reactome pathways: Adaptive Immune System; Immune System; Immunoregulatory interactions between a Lymphoid and a non-Lymphoid cell
GO function: phosphoric diester hydrolase activity (IEA)
GO process: lipid metabolic process (IEA)
Domains: PLC-like phosphodiesterase, TIM beta/alpha-barrel domain; Phospholipase C, phosphatidylinositol-specific , X domain

Name of this entry: Plcxd2, phosphatidylinositol-specific phospholipase C, X domain containing 2 (Rattus norvegicus).